MNXR174368: beta-1,3-1,4-glucanase

Reaction: 2 beta-D-Glucan (MNXM10798) = Beta-D-glucan-w-C-3-substitution (MNXM730599)
Not balanced or not checked.
EC numbers: 3.2.1.6 (endo-1,3(4)-beta-glucanase)

The same reaction in each source database:
- ModelSEED rxn17978 (beta-1,3-1,4-glucanase; 1,3-(1,3,1,4)-beta-D-glucan 3(4)-glucanohydrolase; 3(or 4)-beta-D-glucan 3(4)-glucanohydrolase; 3.2.1.6-RXN.c; beta-1,3-glucanase; endo-1,3(4)-beta-glucanase; endo-1,3-1,4-beta-D-glucanase; endo-1,3-beta-D-glucanase; endo-1,3-beta-glucanase; endo-beta-(1-3)-D-glucanase; endo-beta-(1->3)-D-glucanase; endo-beta-1,3(4)-glucanase; endo-beta-1,3-1,4-glucanase; endo-beta-1,3-glucanase IV; laminaranase; laminarinase): Beta-D-glucan-w-C-3-substitution = 2 Beta-D-Glucans
